manganese transport system ATP-binding protein
KEGG ortholog K19973
Symbol: mntA
EC: 7.2.2.5

Pathways
* ABC transporters (map02010)

Functional classification
* KEGG Orthology (KO) > Brite Hierarchies > Protein families: signaling and cellular processes > Transporters
* Enzymes > 7. Translocases > 7.2  Catalysing the translocation of inorganic cations > 7.2.2  Linked to the hydrolysis of a nucleoside triphosphate > 7.2.2.5  ABC-type Mn2+ transporter
* Transporters > ABC transporters, prokaryotic type > Metallic cation, iron-siderophore and vitamin B12 transporters > Manganese transporter

Cross-references
* COG: COG1121
* GO: 0015410
* TC: 3.A.1.15.15

References
* Horsburgh MJ et al. MntR modulates expression of the PerR regulon and superoxide resistance in Staphylococcus aureus through control of manganese uptake. Mol Microbiol 44:1269-86 (2002) doi:10.1046/j.1365-2958.2002.02944.x
